Pdzd8 mouse PMID:36658656
GO-CAM causal activity model. Organism: Mus musculus.
Gene products: Pdzd8

Activities in causal order:
1. activity of Pdzd8 [mutant phenotype: PMID 36658656]
   is causally upstream of or within lipophagy [mutant phenotype: PMID 36658656]

2. activity of Pdzd8 [mutant phenotype: PMID 36658656]
   is causally upstream of or within step 3 (cholesterol transport) [mutant phenotype: PMID 36658656]

3. cholesterol transport
   ends in: lipid droplet [PMID 36658656]

4. activity of Pdzd8 [mutant phenotype: PMID 36658656]
   is causally upstream of or within multicellular organism growth [mutant phenotype: PMID 36658656]

5. activity of Pdzd8 [mutant phenotype: PMID 36658656]
   is causally upstream of or within locomotory behavior [mutant phenotype: PMID 36658656]

6. activity of Pdzd8 [mutant phenotype: PMID 36658656]
   is causally upstream of or within behavioral fear response [mutant phenotype: PMID 36658656]

7. activity of Pdzd8 [mutant phenotype: PMID 36658656]
   is causally upstream of or within prepulse inhibition [mutant phenotype: PMID 36658656]

8. activity of Pdzd8 [mutant phenotype: PMID 36658656]
   is causally upstream of or within memory [mutant phenotype: PMID 36658656]